PDCD1LG2: innate immunity interactions
Curated in InnateDB. Organism: Homo sapiens.

PDCD1LG2 interacts with PDCD1 (physical association). surface plasmon resonance, PMID 12893276
PDCD1LG2 interacts with VDR (physical association; PDCD1LG2 dna). chromatin immunoprecipitation assay, monocyte, peripheral blood, PMID 24185200